moexipril
Homo sapiens, Comparative Toxicogenomics Database, MeSH C058302

Interactions in context:
- moexipril inhibits the reaction [SLC15A1 protein results in increased uptake of glycylsarcosine] (PMID 18713951)

Effects on cell and tissue processes:
- moexipril results in decreased regulation of blood pressure, in Cardiovascular System (PMID 8961074)
